MNXR198917: D-aspartate oxidase, peroxisomal

Reaction: D-Aspartate + O2 + H2O = oxaloacetate + NH4(+) + H2O2
Not balanced or not checked.
Compounds:
- D-Aspartate (MNXM1364498; biggM:asp__D)
- O2 (MNXM735438; chebi:15379), O2, charge 0, SMILES O=O
- H2O (WATER; mnx:WATER), H2O, charge 0, SMILES [H]O[H]
- oxaloacetate (MNXM46; chebi:16452), C4H2O5, charge -2, SMILES O=C([O-])CC(=O)C(=O)[O-]
- NH4(+) (MNXM729302; chebi:28938), H4N, charge 1, SMILES [H][N+]([H])([H])[H]
- H2O2 (MNXM732620; chebi:16240), H2O2, charge 0, SMILES [H]OO[H]
EC numbers: 1.4.3.1 (D-aspartate oxidase); 1.4.3.15 (D-glutamate(D-aspartate) oxidase)

The same reaction in each source database:
- BiGG DASPO1p (D-aspartate oxidase, peroxisomal): Hydrogen peroxide + Ammonium + Oxaloacetate = H2O H2O + O2 O2 + D-Aspartate
